Pathway figure: Key intracellular signaling pathways activated by innate immune receptors
Paper: Molecular mechanisms of acute inflammation: systemic responses and kidney-specific pathophysiology. Forough Chelangarimiyandoab, et al. Function (Oxf). 2026 Feb 1;7(1). PMC12790851, F3
Candidate Homo sapiens genes, from OCR of the figure and alias matching: IL19, LTA, LTB, TGFA, IL24, BCR, LTBR, CD40, EGFR, IFNR, RELB, RELA

Caption: Key intracellular signaling pathways activated by innate immune receptors. This schematic summarizes the three major signaling cascades triggered by pattern recognition PRR engagement: the NF-κB, MAPK, and JAK-STAT pathways. The NF-κB pathway is activated via canonical and noncanonical routes, leading to the nuclear translocation of NF-κB dimers and induction of inflammatory genes. The MAPK pathway includes ERK1/2, JNK, and p38 branches, each activated through a kinase cascade in response to stressors and inflammatory cytokines. The JAK-STAT pathway is initiated by cytokine receptors, culminating in STAT activation and transcriptional regulation. Together, these pathways orchestrate gene expression programs that drive inflammation, immune activation, and tissue responses. ASK1, apoptosis signal-regulating kinase 1; BAFF, B-cell activating factor; BAFFR, BAFF receptor; BCR, B-cell receptor; CD40L, CD40 ligand; CpG DNA, cytosine-phosphate-guanine-rich DNA; DLK, dual leucine zipper-bearing kinase; EGFR, epidermal growth factor receptor; ERK, extracellular signal-regulated kinase; IFN, interferon; IFN-α, interferon alpha; IFN-β, interferon beta; IFN-γ, interferon gamma; IFN-R, interferon receptor; IκB, inhibitor of NF-κB; IKK, IκB kinase; IL, interleukin; IL-1β, interleukin-1 beta; IL-1R, interleukin-1 receptor; IL-2R, interleukin-2 receptor; IL-3R, interleukin-3 receptor; IL-6R, interleukin-6 receptor; JAK, Janus kinase; JNK, c-Jun N-terminal kinase; LIGHT, TNF ligand superfamily member 14; LTα/β, lymphotoxin alpha/beta; LTβR, lymphotoxin beta receptor; MAPK, mitogen-activated protein kinase; MAPKK, MAPK kinase; MAPKKK, MAPK kinase kinase; MEKK1/4, MAP/ERK kinase kinase 1/4; MKK1/2, MAPK kinase 1/2; MKK3/6, MAPK kinase 3/6; MKK4/7, MAPK kinase 4/7; MLK3, mixed-lineage kinase 3; NF-κB, nuclear factor kappa B; NIK, NF-κB-inducing kinase; p38, p38 MAP kinase; RANKL, receptor activator of NF-κB ligand; STAT, signal transducer and activator of transcription; TAK, transforming growth factor-β-activated kinase 1; TCR, T cell receptor; TGF-α, transforming growth factor alpha; TLR, toll-like receptor; TNF-α, tumor necrosis factor alpha; TNFR, tumor necrosis factor receptor; UDP-Sugars, uridine diphosphate-sugars
